MNXR187079: S-adenosyl-L-methionine:tRNAThr (cytosine32-N3)-methyltransferase

Reaction: N3-Methylcytosine-32-tRNA-Thr (MNXM1091403) + S-adenosyl-L-homocysteine (MNXM1102167) + H(+) (MNXM1) = S-adenosyl-L-methionine (MNXM1363767) + a cytidine1402 in 16S rRNA (MNXM9714)
Mass and charge balanced.
Compounds:
- N3-Methylcytosine-32-tRNA-Thr (MNXM1091403; seedM:cpd36450), C10H13N3O11P2*2, charge -2, SMILES [*]OP(=O)([O-])OC[C@H]1O[C@@H](N2C=CC(=N)N(C)C2=O)[C@H](O)[C@@H]1OP(=O)([O-])O[*]
- S-adenosyl-L-homocysteine (MNXM1102167; chebi:57856), C14H20N6O5S, charge 0, SMILES NC1=NC=NC2=C1N=CN2[C@@H]1O[C@H](CSCC[C@H]([NH3+])C(=O)[O-])[C@@H](O)[C@H]1O
- H(+) (MNXM1; mnx:PROTON), H, charge 1, SMILES [H+]
- S-adenosyl-L-methionine (MNXM1363767; chebi:59789), C15H23N6O5S, charge 1, SMILES C[S+](CC[C@H]([NH3+])C(=O)[O-])C[C@H]1O[C@@H](N2C=NC3=C2N=CN=C3N)[C@H](O)[C@@H]1O
- a cytidine1402 in 16S rRNA (MNXM9714; metacycM:16S-rRNA-cytidine1402), C9H11N3O11P2*2, charge -2, SMILES [*]OP(=O)([O-])OC[C@H]1O[C@@H](N2C=CC(N)=NC2=O)[C@H](O)[C@@H]1OP(=O)([O-])O[*]

The same reaction in each source database:
- ModelSEED rxn46791 (S-adenosyl-L-methionine:tRNAThr (cytosine32-N3)-methyltransferase): S-Adenosyl-L-methionine + 16S-rRNA-cytidine1402 = S-Adenosyl-homocysteine + N3-Methylcytosine-32-tRNA-Thr
